EC 2.4.2.30: NAD(+) ADP-ribosyltransferase

Reaction catalysed:
- NAD(+) + (ADP-D-ribosyl)n-acceptor = nicotinamide + (ADP-D-ribosyl)n+1-acceptor + H(+)
Other names: ADP-ribosyltransferase (polymerizing); poly(adenosine diphosphate ribose) polymerase; poly(ADP-ribose)polymerase; poly(ADP-ribose) synthetase
Comments:
- The ADP-D-ribosyl group of NAD(+) is transferred to an acceptor carboxy group on a histone or the enzyme itself, and further ADP-ribosyl groups are transferred to the 2'-position of the terminal adenosine moiety, building up a polymer with an average chain length of 20-30 units.
Class: Transferases (EC 2.-.-.-) > Glycosyltransferases (EC 2.4.-.-) > Pentosyltransferases (EC 2.4.2.-)

Swiss-Prot proteins (31 in 18 organisms):
- Arabidopsis thaliana (Mouse-ear cress): PARP1 (Q9ZP54), PARP2 (Q11207)
- Bos taurus (Bovine): PARP1 (P18493)
- Caenorhabditis elegans: parp-1 (Q9N4H4), parp-2 (Q09525), tank-1 (Q9TXQ1)
- Cricetulus griseus (Chinese hamster) (Cricetulus barabensis griseus): PARP1 (Q9R152)
- Danio rerio (Zebrafish) (Brachydanio rerio): parp1 (Q5RHR0)
- Dictyostelium discoideum (Social amoeba): DDB_G0278045 (Q54YW4)
- Drosophila melanogaster (Fruit fly): Parp1 (P35875), Tnks (Q9VBP3)
- Gallus gallus (Chicken): PARP1 (P26446)
- Homo sapiens (Human): PARP1 (P09874), PARP2 (Q9UGN5), TNKS (O95271), TNKS2 (Q9H2K2)
- Invertebrate iridescent virus 6 (IIV-6) (Chilo iridescent virus): IIV6-100L (O55721)
- Mus musculus (Mouse): Parp1 (P11103), Parp2 (O88554), Tnks (Q6PFX9), Tnks2 (Q3UES3)
- Oncorhynchus masou (Cherry salmon) (Masu salmon): parp1 (Q08824)
- Oryza sativa subsp. japonica (Rice): PARP1 (Q7EYV7), PARP2-A (Q5Z8Q9), PARP2-B (Q0JMY1)
- Rattus norvegicus (Rat): Parp1 (P27008)
- Saccharolobus solfataricus (Sulfolobus solfataricus): B3EWG9
- Sarcophaga peregrina (Flesh fly) (Boettcherisca peregrina): Q11208
- Xenopus laevis (African clawed frog): parp1 (P31669)
- Zea mays (Maize): PARP1 (Q9ZSV1), PARP2 (O50017)
